Overview of cholesterol trafficking in enterocytes
A Newly Integrated Model for Intestinal Cholesterol Absorption and Efflux Reappraises How Plant Sterol Intake Reduces Circulating Cholesterol Levels. Takanari Nakano, et al. Nutrients. 2019 Feb;11(2):310. PMC6412963, F1

Overview of cholesterol trafficking in enterocytes. (A) Components associated with cholesterol absorption in enterocytes. Niemann-Pick C1-like 1 (NPC1L1) is the major cholesterol transporter. ATP-binding cassette (ABC) G5/G8 is an efflux transporter of sterols in the brush border membrane (BBM). Liver X receptor (LXR) modulates gene expression, the products of which are associated with the fluxes. Enterocytes take up cholesterol as low-density lipoprotein (LDL) via LDL receptor-mediated endocytosis from the basolateral side []. Cholesterol in enterocytes exists mainly as chylomicrons or very low-density lipoprotein (VLDL) []. These lipoproteins carry triacylglycerol predominantly and other lipids as well, but the figures do not show them for simplicity. Cholesterol is also transported into the serosal side to build high-density lipoprotein via ATP-binding cassette A1 (ABCA1). Arrows indicate up-regulation. Gene expression of NPC1L1 is attenuated by LXR activation. The terms of “uptake”, “assimilation”, and “absorption” are defined in the text. Ezetimibe is an NPC1L1 inhibitor. (B) A current image about how cholesterol transits in enterocytes. Cholesterol in the lumen passes through the membrane via NPC1L1. ABCG5/G8 effluxes free (nonesterified) cholesterol (FC) in the cytosolic area. CE, cholesteryl ester. (C) A newly proposed model for cholesterol movement in enterocytes. The BBM constitutes a large reservoir for free cholesterol (colored in red), which enters from and exists to the lumen in a diffusive manner (pathways 1 and 2). Cholesterol originating from de novo synthesis or the circulation is supplied to the BBM via vesicular transport (pathway 3). ABCG5/G8 effluxes cholesterol to maintain its abundance using energy from ATP hydrolysis (pathway 4). Cholesterol in the BBM moves to endocytic recycling compartments (ERC) via NPC1L1-mediated vesicular trafficking (pathway 5), then the Golgi complex, and packed into chylomicrons to be secreted into the circulation. (D) Topology of ABCG5/G8 and its cholesterol reception for transport. The resolved crystal structure of ABCG5/G8 showed that it is likely to obtain substrates from transmembrane site []. A three-dimensional image of ABCG5/G8 was obtained from the Orientations of Proteins in Membranes (OPM) database (http://opm.phar.umich.edu/protein.php?search=5do7). (E) ABCG5/G8 and NPC1L1 coordinate bidirectional cholesterol fluxes from the BBM. The BBM receives cholesterol from internal and external sources. NPC1L1 is endocytosed with membrane cholesterol in a regulated manner [,]. ABCG5/G8 effluxes excess sterols from the BBM. (F) A simplified open compartment model for cholesterol pools in the body (for details, see [,,]). Circles indicate cholesterol pools in the body: Lumen, cholesterol in the intestinal tract; Mucosa reserves predominant cholesterol in the intestinal BBM. Arrows in red show cholesterol fluxes mediated by ABCG5/G8 and NPC1L1 for efflux and the basolateral cholesterol secretion (E), respectively. Epithelial cell sloughing/shedding and nontransporter-mediated efflux (C, pathway 2) also mediate mucosa-to-lumen cholesterol transition. The functionality of these transporters plays a crucial role in the net fluxes of cholesterol from the mucosa.

Candidate Homo sapiens genes, from OCR of the figure and alias matching: NPC1L1, LDLR, ABCG8, ABCG5, ABCA1
Candidate Mus musculus genes, from OCR of the figure and alias matching: Npc1l1, fc, Ldlr, Abcg8, Abcg5, Abca1
